Protein: Gja4 (gap junction protein, alpha 4)
Organism: Mus musculus
Source: PhosphoSitePlus regulatory sites
Protein type: Cell adhesion; Membrane protein, integral; Membrane protein, multi-pass
UniProt: P28235

Modified sites with a known effect (5):
- S275 phosphorylation: PMGEGPSsPPCPTYN | function: protein conformation | process: apoptosis, induced; apoptosis, inhibited | note: intramolecular interaction between the mid- and the end-tail of  GJA4; at low cells density; at high cells density | PMID 30736283
- S319 phosphorylation: APQGGRKsPSRPNSS | function: molecular association, regulation; protein conformation | process: cell cycle regulation; cell growth, inhibited | protein binding: GJA4 (induced) | note: regulation of intramolecular interaction | PMID 32350069
- S321 phosphorylation: QGGRKSPsRPNSSAS | function: protein conformation | process: cell cycle regulation; apoptosis, induced | PMID 30736283
- S325 phosphorylation: KSPSRPNsSASKKQY | process: cell cycle regulation; apoptosis, induced | PMID 30736283
- S328 phosphorylation: SRPNSSAsKKQYV__ | function: protein conformation | process: cell cycle regulation; apoptosis, induced | PMID 30736283
